Reaction: 2-carboxymuconate + 2 H(+) = 2,3-dihydroxybenzoate + O2
Mass and charge balanced.
Compounds:
- 2-carboxymuconate (MNXM14214; metacycM:2-CARBOXYMUCONATE), C7H3O6, charge -3, SMILES O=C([O-])/C=C/C=C(C(=O)[O-])C(=O)[O-]
- H(+) (MNXM1; mnx:PROTON), H, charge 1, SMILES [H+]
- 2,3-dihydroxybenzoate (MNXM455; chebi:36654), C7H5O4, charge -1, SMILES O=C([O-])C1=C(O)C(O)=CC=C1
- O2 (MNXM735438; chebi:15379), O2, charge 0, SMILES O=O

The same reaction in each source database:
- MetaCyc: 2,3-dihydroxybenzoate + dioxygen => 2 H+ + 2-carboxymuconate
- ModelSEED: O2 + 2,3-Dihydroxybenzoate = 2 H+ + 2-carboxymuconate

Names: RXN0-2943.c; RXN0-2943.p

Source identifiers: MetaCyc RXN0-2943, ModelSEED rxn26033, ModelSEED rxn26034
MetaNetX MNXR123159
